Pathway figure: Protective factors against oxidative stress in COPD: focus on Nrf2-dependent antioxidant gene expression
Paper: Protective factors against oxidative stress in COPD: focus on Nrf2-dependent antioxidant gene expression. Eva Kominkova, et al. Front Med (Lausanne). 2025;12(NA). PMC12081257, F1
Possible Homo sapiens genes, matched automatically to the figure's text: KEAP1, TXNRD1, GCLM, GCLC, NQO1

Caption: Nrf2/ARE signaling pathway: Under normal conditions, Nrf2 is degraded in the proteasome, whereas in the presence of oxidative stress, it is translocated into the nucleus where it induces antioxidant gene expression
